EC 1.11.1.14, lignin peroxidase (SABIO-RK enzyme)
Other names: 1,2-bis(3,4-dimethoxyphenyl)propane-1,3-diol:hydrogen-peroxide oxidoreductase; diarylpropane oxygenase; ligninase I; diarylpropane peroxidase; LiP; diarylpropane:oxygen,hydrogen-peroxide oxidoreductase (C-C-bond-cleaving)
Class: Oxidoreductases > Acting on a peroxide as acceptor (peroxidases) > Peroxidase

Reactions measured:
- H2O2 + 1,2-Bis(3,4-dimethoxyphenyl)propane-1,3-diol <-> 4 H2O + Veratraldehyde + 1-(3,4-Dimethylphenyl)ethane-1,2-diol
- H2O2 + Ferulate <-> 2 H2O + Oxidized donor
- H2O2 + 2,4-Dibromophenol <-> 2 H2O + Oxidized donor
- H2O2 + 2,4-Dichlorophenol <-> 2 H2O + Oxidized donor
- H2O2 + 2,6-Dimethoxyphenol <-> 2 H2O + Oxidized donor
- H2O2 + 3,4-Dimethoxycinnamic acid <-> 2 H2O + Oxidized donor
- H2O2 + 3,4-Dimethoxyphenethylalcohol <-> 2 H2O + Oxidized donor
- H2O2 + 3-Bromophenol <-> 2 H2O + Oxidized donor
- H2O2 + 3-Chlorophenol <-> 2 H2O + Oxidized donor
- H2O2 + 4-Bromophenol <-> 2 H2O + Oxidized donor
- H2O2 + 4-Chlorophenol <-> 2 H2O + Oxidized donor
- H2O2 + 4-Methylveratrole <-> 2 H2O + Oxidized donor
- H2O2 + Caffeate <-> 2 H2O + Oxidized donor
- H2O2 + Catechol <-> 2 H2O + Oxidized donor
- H2O2 + Guaiacol <-> 2 H2O + Oxidized donor
- H2O2 + Homoveratric acid <-> 2 H2O + Oxidized donor
- H2O2 + 3,4-Dihydroxybenzoate <-> 2 H2O + Oxidized donor
- H2O2 + Syringaldehyde <-> 2 H2O + Oxidized donor
- H2O2 + Syringic acid <-> 2 H2O + Oxidized donor
- H2O2 + Vanillate <-> 2 H2O + Oxidized donor
- H2O2 + 4-Hydroxy-3-methoxy-benzenemethanol <-> 2 H2O + 4-Hydroxy-3-methoxy-benzaldehyde
- H2O2 + Veratrole <-> 2 H2O + Oxidized donor
- H2O2 + Veratryl alcohol <-> 2 H2O + Veratraldehyde
- H2O2 + 2,2'-Azino-bis(3-ethylbenzthiazoline-6-sulfonic acid) <-> 2 H2O + Oxidized 2,2'-azino-bis(3-ethylbenzthiazoline-6-sulfonic acid)